MNXR194061: reaction in the MetaNetX namespace

Reaction: gibberellin A20 + 3 CO2 + 2 succinate + 2 H2O = 2 2-oxoglutarate + H(+) + gibberellin A53 + 3 O2
Mass and charge balanced.

The same reaction in each source database:
- Rhea 60796: gibberellin A53 + 2 2-oxoglutarate + 3 O2 + H(+) = gibberellin A20 + 2 succinate + 3 CO2 + 2 H2O
